A KEGG ortholog group

[Functional classification]
- KEGG Orthology (KO) > Not Included in Pathway or Brite > Unclassified: genetic information processing > Viral proteins

Name of this ortholog: Acinetobacter phage histidyl tRNA synthetase
KEGG ortholog K27460
